homogalacturonan degradation

1 reaction in ModelSEED biochemistry, ordered through shared intermediates.

1. unnamed reaction (rxn48563): Pectin <=> Methanol + D-Galacturonate + 5-Dehydro-4-deoxy-D-glucuronate

Classes: Pectin Degradation; Glycan Degradation; Polysaccharide Degradation; Polymeric Compound Degradation; Glycan Pathways; Carbohydrate Degradation; Degradation/Utilization/Assimilation